Enzyme: [methyl-Co(III) glycine betaine-specific corrinoid protein]---coenzyme M methyltransferase
EC 2.1.1.377
Class: Transferases > Transferring one-carbon groups > Methyltransferases
Systematic name: methylated glycine betaine-specific corrinoid protein:CoM methyltransferase
Also called: mtaA (gene name)

Reaction
a [methyl-Co(III) glycine betaine-specific corrinoid protein] + CoM = methyl-CoM + a [Co(I) glycine betaine-specific corrinoid protein]

Reactions in KEGG
Coenzyme M + Methyl-Co(III) corrinoid protein <=> 2-(Methylthio)ethanesulfonate + Co(I) corrinoid protein (R10000)

Substrates
[methyl-Co(III) glycine betaine-specific corrinoid protein]; CoM

Products
methyl-CoM; [Co(I) glycine betaine-specific corrinoid protein]

Comment
The enzyme, which is involved in methanogenesis from glycine betaine, catalyses the transfer of a methyl group bound to the cobalt cofactor of glycine betaine-specific corrinoid protein to coenzyme M, forming the substrate for EC 2.8.4.1, coenzyme-B sulfoethylthiotransferase, which catalyses the final step in methanogenesis. The enzyme from the methanogenic archaeon Methanolobus vulcani B1d can also catalyse the activity of EC 2.1.1.246, [methyl-Co(III) methanol-specific corrinoid protein]---coenzyme M methyltransferase.

Orthologs
[methyl-Co(III) methanol/glycine betaine-specific corrinoid protein]:coenzyme M methyltransferase (mtaA, K14080)

History
EC 2.1.1.377 created 2021

References
Creighbaum AJ et al. Examination of the Glycine Betaine-Dependent Methylotrophic Methanogenesis Pathway: Insights Into Anaerobic Quaternary Amine Methylotrophy. Front Microbiol 10:2572 (2019) PMID:31787957
